Spermine biosynthesis in Arabidopsis thaliana (Mouse-ear cress)

Class: Amine and polyamine biosynthesis

Sub-pathway: spermine from spermidine
Step 1 of 1: Spermine synthase, gene SPMS (At5g53120), UniProt Q94BN2, EC 2.5.1.22
  S-adenosyl 3-(methylsulfanyl)propylamine + spermidine = spermine + S-methyl-5'-thioadenosine + H(+) [RHEA:19973] PMID:17560575
